Pathway figure: Pathway map of the RAS Initiative with highlighted differentially expressed genes (DEGs) in ΔPr-A9 cells vs parental wild-type cells
Paper: The long noncoding RNA lnc-FANCI-2 intrinsically restricts RAS signaling in human papillomavirus type 16-infected cervical cancer cells. Haibin Liu, et al. eLife. 2025 Aug 29;13(NA). PMC12396819, SF7_1
Automatic matches of the figure's words to Homo sapiens gene names (unchecked): VAV1, ARHGEF2, ECT2, RHOA, ALK, INSR, IGF1R, INSRR, CBL, CBLC, MMACHC, CBLB, MMAB, FGFR3, FLT3, ERBB2, ROS1, EGFR, FGFR1, FGFR4, FGFR2, IARS1, IRS1, IRS2, IRS4, SOS1, RASGRF1, RASGRF2, RCE1, ARHGAP35, NRAS, KRAS, NF1, SPRED3, SPRED1, SPRED2, RASA2, RASA3, RASAL1, RASAL3, RASAL2, RASA1, ICMT, ROCK1, ROCK2, PTPN11, RASSF7, RASSF1, RASSF2, RASSF8, RASSF9, RASSF10, RASSF4, RIN2, RASSF5, RASSF6, RASSF3, RALGDS, RGL1, ARHGAP9, RGL2, RGL3, BRAF, ARAF, PPP1CA, SHOC2, PIK3CA, PIK3CG, PIK3CD, PLCE1, PIN1, SCRIB, PEBP1, RALGAPA2, RALGAPA1, STK4, STK3, STK24, NEK4, SLK, AKT3, SAV1, KSR1, KSR2, CNKSR2, CNKSR1, MAP2K1, MAP2, MASP2, METAP2, MAP4, MAPT, PTEN, MAPK3, MAPK1, YAP1, RALBP1, EXOC8, EXOC7, EXOC5, EXOC4, EXOC6, EXOC1, EXOC2, EXOC3, PDPK1, PEA15, ERF, ETF1, TIAM2, TIAM1, PREX2, RPS6KA3, RPS6KA2, RPS6KA1, MYC, ELK1, KCNH4, KCNH8, FOS, FOSB, FOSL1, FOSL2, JUN, JUNB, JUND, ETS1, ETS2, STK11, RAC1, RNASE1, RAC3, NCOA3, RAC2, CYTH2, TBK1, RHEB, RHEBP1, MDM2, SPRY4, SPRY1, SPRY3, SPRY2, DUSP1, DUSP12, DUSP6, DUSP2, DUSP4, DUSP3, DUSP5, CCND2, CCND1, CCND3, PRKAA2, PRKAA1, PRKAB1, PRKAB2, PRKAG2, PRKAG3, PRKAG1, RPTOR, MTOR, MLST8, NFE2L2, NOX1, PAK1, PKN1, PAK4, PAK2, PKN2, PAK3, ARHGEF7, CDK4, CDK6, TP53, RB1, RBM45, EIF4EBP1, EIF4EBP3, EIF4EBP2, GRB10, RPS6KB1, RPS2, DEGS1, BUB1, TYMS, RAD52, CCNA2, CCNA1, CASP3, CASP8, CASP7, BRCA2, BRCA1, E2F7, UNG, DHFR, CDKN1A, CDPF1, APAF1, BRIP1, MYB, CDC6, CDK2, TK1, MCM5, MCM4, MCM7, MCM3, MCM6, BARD1, TP73, CDC25A, FANCC, FANCA

Caption: Pathway map of RAS Initiative with highlighted DEGs in ΔPr-A9 cells vs parental wild-type cells. DEGs are mainly distributed and clustered in two main branches of the RAS pathway: MAPK signaling branch and PI3K/AKT branches. DEGs were derived from RNA-seq data at a cutoff of adjusted p-value≤0.01 and fold change >1.5 for both up- and downregulated genes (indicated by red and blue arrows, respectively) between ΔPr-A9 and WT CaSki cells using three common analysis methods (DESeq2, edgeR, and limma-voom) and in-house BRB analysis pipeline from NCI. Highlighted genes in the pathway map are derived as DEGs in at least three of the analysis methods, although in most cases, these DEGs behaved consistently across all four methods. MAPK signaling branch is highlighted in a transparent green box, and PI3K/AKT branch is highlighted in a transparent yellow box within the pathway map of RAS signaling pathway, which was collectively collated from community inputs that were organized and stimulated by RAS Initiative and maintained as a common knowledge basis here: https://www.cancer.gov/research/key-initiatives/ras/ras-central/blog/2015/ras-pathway-v2, which was also described in a recent review (Figure 1 in Nissley and McCormick, 2022). Reference (where the Ras pathway map has been described)
